RDH5: pathway-derived functional interactions
Reactome functional interaction network. Organism: Homo sapiens.

- RDH5 acts on [catalysis] RLBP1.